Reaction: 1-14:0-2-lysophosphatidylcholine + Triacylglycerol (16:1(9Z)/16:1(9Z)/18:2(9Z,12Z)) = Phosphatidylcholine(14:0/18:2(9Z,12Z)) + 1,2-Diacyl-sn-glycerol (dihexadec-9-enoyl, n-C16:1)
Not balanced or not checked.

The same reaction in each source database:
- BiGG: 1-14:0-2-lysophosphatidylcholine + Triacylglycerol (16:1(9Z)/16:1(9Z)/18:2(9Z,12Z)) = 1,2-Diacyl-sn-glycerol (dihexadec-9-enoyl, n-C16:1) + Phosphatidylcholine(14:0/18:2(9Z,12Z))

Names: Phospholipid: diacylglycerol acyltransferase (16:1(9Z)/16:1(9Z)/18:2(9Z,12Z))

Source identifiers: BiGG PLDAGAT_HDE_HDE_LNA_PC_1_c
MetaNetX MNXR161388
